A hypothetical model of the metabolism and transport in “Ca
Genomic Insight into Symbiosis-Induced Insect Color Change by a Facultative Bacterial Endosymbiont, “Candidatus Rickettsiella viridis”. Naruo Nikoh, et al. mBio. 2018 May-Jun;9(3):e00890-18. PMC6016236, F6

A hypothetical model of the metabolism and transport in “Ca. Rickettsiella viridis.” Main elements of metabolic pathways and transporters that are retained and lost in the “Ca. Rickettsiella viridis” genome are shown in black and red, respectively. Amino acids are in solid boxes, whereas vitamins and coenzymes are in dashed boxes. ACP, acyl carrier protein; DOXP, 1-deoxy-d-xylulose-5-phosphate pathway.
